Curated chemical-gene interactions, Comparative Toxicogenomics Database
Organism: Cavia

The compound results in decreased activity of protein:
- CRYZ (PMID 1370456)

Interactions in context:
- the compound inhibits the reaction [CRYZ protein results in increased reduction of 2,6-Dichloroindophenol] (PMID 1370456)

Compound: Dicumarol (MeSH D001728)
